Compound: Nebramycin 5'
KEGG compound C18001
Also called: Nebramycin factor 5'; 6''-O-Carbamoyltobramycin

## Properties
Formula: C19H38N6O10
Exact mass: 510.2649
Mol weight: 510.54

## Reactions
O-Carbamoyladenylate + Tobramycin <=> AMP + Nebramycin 5' (R10543, EC 6.1.2.2)
Tobramycin + Carbamoyl phosphate + ATP + H2O <=> Nebramycin 5' + AMP + Diphosphate + Orthophosphate (R10767, EC 6.1.2.2)

## Pathways
Neomycin, kanamycin and gentamicin biosynthesis (map00524)
Biosynthesis of secondary metabolites (map01110)

## Cross-references
CAS: 51736-77-7
PubChem: 96024221
ChEBI: 73686
J-GLOBAL: J87.119B
